Organism: Homo sapiens

Complexes listed under this subunit:
VAV2, [this subunit] [PDB; PDB:7rnv]
PIK3R1, [this subunit] [PDB; PDB:7rns]
[this subunit] x6 [PDB; PDB:9duu, PDB:9duv]
PIK3R2 x4, [this subunit] x4 [PDB; PDB:7rnu]

Subunit: ACTA1